(4Z,7E,10Z,13Z,15Z,17R,19Z)-17-hydroperoxydocosa 4,7,10,13,15,19-hexaenoate (cpd34525) in ModelSEED biochemistry

formula C22H31O4, charge -1, mass 359.484; SMILES CC/C=C\C[C@H](/C=C/C=C\C/C=C\C/C=C\C/C=C\CCC(=O)[O-])OO; InChIKey BNHQALRBDJVUQB-NGHKTGSUSA-M

Synonyms: 17R-hydroperoxy-4Z,7Z,10Z,13Z,15E,19Z-docosahexaenoate; 17R-hydroperoxydocosahexaenoate

MetaCyc CPD66-71

Formed in:
- O2 + Docosahexaenoic acid => (4Z,7E,10Z,13Z,15Z,17R,19Z)-17-hydroperoxydocosa 4,7,10,13,15,19-hexaenoate (rxn48241)
Consumed in:
- NADPH + H+ + (4Z,7E,10Z,13Z,15Z,17R,19Z)-17-hydroperoxydocosa 4,7,10,13,15,19-hexaenoate => H2O + NADP + (4Z,7E,10Z,13Z,15Z,17R,19Z)-17-hydroxydocosa 4,7,10,13,15,19-hexaenoate (rxn42707)